PANDAR (Homo sapiens): relations recorded in Comparative Toxicogenomics Database

PANDAR is affected by 3,3',5,5'-tetrabromobisphenol A [PMID 33476716]; Arsenic [PMID 26772154].